MNXR115292: [pyruvate dehydrogenase (acetyl-transferring)]-phosphatase

Reaction: a [pyruvate dehydrogenase E1 alpha subunit]-O-phospho-L-serine + H2O = a [pyruvate dehydrogenase E1 alpha subunit]-L-serine + phosphate
Mass and charge balanced.
Compounds:
- a [pyruvate dehydrogenase E1 alpha subunit]-O-phospho-L-serine (MNXM1089813; metacycM:Pyruvate-Dehydrogenase-Phosphoserine), C3H4NO5P*2, charge -2, SMILES [*]N[C@@H](COP(=O)([O-])[O-])C([*])=O
- H2O (WATER; mnx:WATER), H2O, charge 0, SMILES [H]O[H]
- a [pyruvate dehydrogenase E1 alpha subunit]-L-serine (MNXM1089814; metacycM:Pyruvate-dehydrogenase-L-serine), C3H5NO2*2, charge 0, SMILES [*]N[C@@H](CO)C([*])=O
- phosphate (MNXM9; chebi:43474), HO4P, charge -2, SMILES [H]OP(=O)([O-])[O-]
EC numbers: 3.1.3.43 ([pyruvate dehydrogenase (acetyl-transferring)]-phosphatase)

The same reaction in each source database:
- MetaCyc 3.1.3.43-RXN: a [pyruvate dehydrogenase E1 alpha subunit]-O-phospho-L-serine + H2O => a [pyruvate dehydrogenase E1 alpha subunit]-L-serine + phosphate
